MNXR147807: (3R)-3-Hydroxyacyl-[acyl-carrier-protein]:NADP+ oxidoreductase

Reaction: NADP(+) + (R)-3-Hydroxyacyl-[acyl-carrier protein] = a 3-oxoacyl-[acyl-carrier protein] + NADPH
Not balanced or not checked.
EC numbers: 1.1.1.100 (3-oxoacyl-[acyl-carrier-protein] reductase)

The same reaction in each source database:
- ModelSEED rxn06237 ((3R)-3-Hydroxyacyl-[acyl-carrier-protein]:NADP+ oxidoreductase; (3R)-3-hydroxyacyl-[acyl-carrier protein]:NADP+ oxidoreductase; (3R)-3-hydroxyacyl-[acyl-carrier-protein]:NADP+ oxidoreductase; 3-ketoacyl acyl carrier protein reductase; 3-oxoacyl-[ACP]reductase; 3-oxoacyl-[acyl-carrier-protein] reductase; NADPH-specific 3-oxoacyl-[acylcarrier protein]reductase; R02767; beta-ketoacyl acyl carrier protein (ACP) reductase; beta-ketoacyl reductase; beta-ketoacyl thioester reductase; beta-ketoacyl-ACP reductase; beta-ketoacyl-[acyl-carrier protein](ACP) reductase; beta-ketoacyl-acyl carrier protein reductase): NADP + (R)-3-Hydroxyacyl-[acyl-carrier protein] = NADPH + H+ + 3-Oxoacyl-[acyl-carrier protein]
- ModelSEED rxn27544 (3-OXOACYL-ACP-REDUCT-RXN.d; (3R)-3-Hydroxyacyl-[acyl-carrier-protein]:NADP+ oxidoreductase; (3R)-3-hydroxyacyl-[acyl-carrier protein]:NADP+ oxidoreductase; (3R)-3-hydroxyacyl-[acyl-carrier-protein]:NADP+ oxidoreductase; 3-ketoacyl acyl carrier protein reductase; 3-oxoacyl-[ACP]reductase; 3-oxoacyl-[acyl-carrier-protein] reductase; NADPH-specific 3-oxoacyl-[acylcarrier protein]reductase; beta-ketoacyl acyl carrier protein (ACP) reductase; beta-ketoacyl reductase; beta-ketoacyl thioester reductase; beta-ketoacyl-ACP reductase; beta-ketoacyl-[acyl-carrier protein](ACP) reductase; beta-ketoacyl-acyl carrier protein reductase): NADP + (R)-3-Hydroxyacyl-[acyl-carrier protein] = NADPH + H+ + 3-Oxoacyl-[acyl-carrier protein]
- ModelSEED rxn37959 (3-OXOACYL-ACP-REDUCT-RXN.m; (3R)-3-Hydroxyacyl-[acyl-carrier-protein]:NADP+ oxidoreductase; (3R)-3-hydroxyacyl-[acyl-carrier protein]:NADP+ oxidoreductase; (3R)-3-hydroxyacyl-[acyl-carrier-protein]:NADP+ oxidoreductase; 3-ketoacyl acyl carrier protein reductase; 3-oxoacyl-[ACP]reductase; 3-oxoacyl-[acyl-carrier-protein] reductase; NADPH-specific 3-oxoacyl-[acylcarrier protein]reductase; beta-ketoacyl acyl carrier protein (ACP) reductase; beta-ketoacyl reductase; beta-ketoacyl thioester reductase; beta-ketoacyl-ACP reductase; beta-ketoacyl-[acyl-carrier protein](ACP) reductase; beta-ketoacyl-acyl carrier protein reductase): NADP + (R)-3-Hydroxyacyl-[acyl-carrier protein] = NADPH + H+ + 3-Oxoacyl-[acyl-carrier protein]
- ModelSEED rxn37962 (3-OXOACYL-ACP-REDUCT-RXN.n; (3R)-3-Hydroxyacyl-[acyl-carrier-protein]:NADP+ oxidoreductase; (3R)-3-hydroxyacyl-[acyl-carrier protein]:NADP+ oxidoreductase; (3R)-3-hydroxyacyl-[acyl-carrier-protein]:NADP+ oxidoreductase; 3-ketoacyl acyl carrier protein reductase; 3-oxoacyl-[ACP]reductase; 3-oxoacyl-[acyl-carrier-protein] reductase; NADPH-specific 3-oxoacyl-[acylcarrier protein]reductase; beta-ketoacyl acyl carrier protein (ACP) reductase; beta-ketoacyl reductase; beta-ketoacyl thioester reductase; beta-ketoacyl-ACP reductase; beta-ketoacyl-[acyl-carrier protein](ACP) reductase; beta-ketoacyl-acyl carrier protein reductase): NADP + (R)-3-Hydroxyacyl-[acyl-carrier protein] = NADPH + H+ + 3-Oxoacyl-[acyl-carrier protein]
